MK 2206
Rattus norvegicus, Comparative Toxicogenomics Database, MeSH C548887

Interactions in context:
- MK 2206 inhibits the reaction [Diethylhexyl Phthalate results in increased phosphorylation of and results in increased expression of AKT1 protein] (PMID 29669060)
- MK 2206 inhibits the reaction [Everolimus inhibits the reaction [Doxorubicin results in decreased phosphorylation of AKT1 protein]] (PMID 37739323)
- MK 2206 inhibits the reaction [IGF1 protein inhibits the reaction [Isoflurane results in decreased phosphorylation of AKT1 protein]] (PMID 25597859)
- MK 2206 inhibits the reaction [Everolimus inhibits the reaction [Doxorubicin results in decreased phosphorylation of AKT2 protein]] (PMID 37739323)
- MK 2206 inhibits the reaction [Everolimus inhibits the reaction [Doxorubicin results in decreased phosphorylation of AKT3 protein]] (PMID 37739323)
- [MK 2206 inhibits the reaction [Lipopolysaccharides co-treated with TNF protein]] which results in increased expression of BAD protein (PMID 36049518)
- [MK 2206 inhibits the reaction [Lipopolysaccharides co-treated with TNF protein]] which results in increased expression of CASP9 protein (PMID 36049518)
- [MK 2206 inhibits the reaction [Lipopolysaccharides co-treated with TNF protein]] which results in increased expression of FGF2 protein (PMID 36049518)
- MK 2206 inhibits the reaction [Diethylhexyl Phthalate results in increased expression of FN1 protein] (PMID 29669060)
- MK 2206 inhibits the reaction [Diethylhexyl Phthalate results in increased phosphorylation of GSK3B protein] (PMID 29669060)
- MK 2206 promotes the reaction [PHLDA3 protein promotes the reaction [[Oxygen deficiency co-treated with Oxygen] results in decreased phosphorylation of GSK3B protein]] (PMID 34351043)
- MK 2206 promotes the reaction [PHLDA3 protein promotes the reaction [[Oxygen deficiency co-treated with Oxygen] results in increased expression of IL1B protein]] (PMID 34351043)
- MK 2206 promotes the reaction [PHLDA3 protein promotes the reaction [[Oxygen deficiency co-treated with Oxygen] results in increased expression of IL6 protein]] (PMID 34351043)
- [MK 2206 inhibits the reaction [Lipopolysaccharides co-treated with TNF protein]] which results in increased expression of KDR protein (PMID 36049518)
- MK 2206 inhibits the reaction [PHLDA3 protein inhibits the reaction [[Oxygen deficiency co-treated with Oxygen] results in increased expression of and affects the localization of and results in increased activity of NFE2L2 protein]] (PMID 34351043)
- [MK 2206 inhibits the reaction [Lipopolysaccharides co-treated with TNF protein]] which results in increased expression of NOS3 protein (PMID 36049518)
- MK 2206 promotes the reaction [PHLDA3 protein promotes the reaction [[Oxygen deficiency co-treated with Oxygen] results in increased expression of TNF protein]] (PMID 34351043)
- [MK 2206 inhibits the reaction [Lipopolysaccharides co-treated with TNF protein]] which results in increased expression of VEGFA protein (PMID 36049518)
- MK 2206 inhibits the reaction [Diethylhexyl Phthalate results in increased expression of VIM protein] (PMID 29669060)

Effects on cell and tissue processes:
- MK 2206 promotes the reaction [PHLDA3 protein promotes the reaction [[Oxygen deficiency co-treated with Oxygen] results in decreased activation of protein kinase B activity]], in Myocytes, Cardiac (PMID 34351043)
- MK 2206 results in decreased activation of protein kinase B activity, in Myocytes, Cardiac (PMID 34351043)
- MK 2206 promotes the reaction [Doxorubicin results in increased positive regulation of apoptotic process], in Embryo, Mammalian, Heart, Myocardium, Myoblasts, Cardiac (PMID 37739323)
- MK 2206 promotes the reaction [PHLDA3 protein promotes the reaction [[Oxygen deficiency co-treated with Oxygen] results in increased positive regulation of apoptotic process]], in Myocytes, Cardiac (PMID 34351043)
- [MK 2206 inhibits the reaction [Lipopolysaccharides co-treated with TNF protein]] which results in increased positive regulation of blood vessel endothelial cell migration, in Intestines, Microvessels, Endothelial Cells (PMID 36049518)
- MK 2206 inhibits the reaction [Diethylhexyl Phthalate results in increased positive regulation of epithelial to mesenchymal transition], in Kidney Tubules, Epithelial Cells (PMID 29669060)
- MK 2206 inhibits the reaction [Diethylhexyl Phthalate results in increased positive regulation of NF-kappaB transcription factor activity], in Kidney Tubules, Epithelial Cells (PMID 29669060)
- MK 2206 analog promotes the reaction [PHLDA3 protein inhibits the reaction [[[Oxygen deficiency co-treated with Oxygen] results in increased positive regulation of protein localization to nucleus] which affects the localization of NFE2L2 protein]], in Myocytes, Cardiac (PMID 34351043)
- MK 2206 promotes the reaction [PHLDA3 protein inhibits the reaction [[Oxygen deficiency co-treated with Oxygen] results in increased positive regulation of protein localization to nucleus]], in Myocytes, Cardiac (PMID 34351043)
- MK 2206 promotes the reaction [PHLDA3 protein promotes the reaction [[Oxygen deficiency co-treated with Oxygen] results in increased positive regulation of reactive oxygen species biosynthetic process]], in Myocytes, Cardiac (PMID 34351043)
